Compound: Sultamicillin tosilate
KEGG compound C13129
Also called: Sultamicillin tosylate

## Properties
Formula: C25H30N4O9S2. C7H8O3S
Exact mass: 766.1648
Mol weight: 766.8587

## Cross-references
CAS: 83105-70-8
PubChem: 585193
ChEBI: 32170
NIKKAJI: J386.045K
